Organism: Aspergillus terreus (strain NIH 2624 / FGSC A1156)

Member: Pyruvate carboxylase, gene pyc, UniProt Q0CLK1, EC 6.4.1.1
  hydrogencarbonate + pyruvate + ATP = oxaloacetate + ADP + phosphate + H(+) [RHEA:20844]
  Cofactors: biotin, Zn(2+)
  Location: Cytoplasm
  Function: Pyruvate carboxylase catalyzes a 2-step reaction, involving the ATP-dependent carboxylation of the covalently attached biotin in the first step and the transfer of the carboxyl group to pyruvate in the second.

Pathway: gluconeogenesis (carbohydrate biosynthesis) in Aspergillus terreus (strain NIH 2624 / FGSC A1156).
